Curated lipid reactions of one Capsicum annuum enzyme (SwissLipids):

1. all-trans-antheraxanthin => all-trans-capsanthin (RHEA:17374)
2. all-trans-violaxanthin => (5R,6S)-5,6-epoxi-capsanthin (RHEA:49321)
3. (5R,6S)-5,6-epoxi-capsanthin => all-trans-capsorubin (RHEA:49325)

The entry described above is CCS (Capsanthin/capsorubin synthase, chromoplastic, Q42435), Capsicum annuum.